Pathway: urea degradation
Organism: Photorhabdus laumondii subsp. laumondii (strain DSM 15139 / CIP 105565 / TT01) (Photorhabdus luminescens subsp. laumondii)

Class: Nitrogen metabolism

Sub-pathway: CO(2) and NH(3) from urea (urease route)
Step 1 of 1: Urease subunit gamma, gene ureA (plu2171), UniProt Q7N4Y9, EC 3.5.1.5
  urea + 2 H2O + H(+) = hydrogencarbonate + 2 NH4(+) [RHEA:20557]
  Location: Cytoplasm
  Evidence for the pathway: by sequence model
Step 1 of 1: Urease subunit beta, gene ureB (plu2172), UniProt Q7N4Y8, EC 3.5.1.5
  urea + 2 H2O + H(+) = hydrogencarbonate + 2 NH4(+) [RHEA:20557]
  Location: Cytoplasm
  Evidence for the pathway: by sequence model
Step 1 of 1: Urease subunit alpha, gene ureC (plu2173), UniProt Q7N4Y7, EC 3.5.1.5
  urea + 2 H2O + H(+) = hydrogencarbonate + 2 NH4(+) [RHEA:20557]
  Cofactors: Ni cation
  Location: Cytoplasm
  Evidence for the pathway: by sequence model
